An enzyme class
Reactions measured:
- 2-Dehydro-3-deoxy-L-galactonate <-> Pyruvate + L-Glyceraldehyde
- 2-Keto-3-deoxy-D-arabonate <-> Pyruvate + Glycolaldehyde

EC 4.1.2.54, L-threo-3-deoxy-hexylosonate aldolase (SABIO-RK enzyme)
Class: Lyases > Carbon-carbon lyases > Aldehyde-lyases